Pathway figure: Biogenesis of microRNA (miRNA), extracellular vesicles (EV) and uptake mechanisms
Paper: Urinary extracellular vesicles. A promising shortcut to novel biomarker discoveries. Karina Barreiro, et al. Cell Tissue Res. 2017;369(1):217-227. PMC5487850, F1
Candidate Homo sapiens genes, from OCR of the figure and alias matching: DROSHA, AGO2, NPM1, NRP1
Candidate Mus musculus genes, from OCR of the figure and alias matching: Drosha, Ago2, Npm1, Nrp1

Caption: Biogenesis of microRNA (miRNA), extracellular vesicles (EV) and uptake mechanisms. miRNAs are transcribed by RNA polymerase II from chromosomal DNA into primary RNA (Pri-miRNA; 1-3 kb). Pri-miRNA is processed by Drosha into precursor miRNA (Pre-miRNA). Pre-miRNA is transported to the cytoplasm and cleeved into miRNA/miRNA duplices (∼22 bp) by Dicer. miRNA duplex strands separate with the incorporation of the protein Argonaute (AGO) and RNA-induced silencing complex (Risk; Xu et al. ; Sohel ; Tomasetti et al. ). miRNA can be packed in the EV or be exported as protein-miRNA complexes (Arroyo et al. ; Canfran-Duque et al. ). Exosomes are derived from the endocytic pathway and their biogenesis requires multiprotein complexes called Endosomal Sorting Complex Required for Transport. Microvesicles are formed by the outward budding of the plasma membrane, whereas apoptotic bodies are vesicles released from cells that undergo apoptosis (Akers et al. ; Morrison et al. ). EV are taken up by recipient cells by a variety of mechanisms including endocytosis (mediated by lipid rafts, clathrin or caveolin), pinocytosis, phagocytosis and membrane fusion (Mulcahy et al. ). Proteins present on the EV can trigger signaling pathways in the target cells or be involved in antigen presentation (Thery et al. ; El Andaloussi et al. ). miRNA-protein complexes are also internalized by interaction with specific receptors on the recipient cell. High-density lipoprotein (HDL) associated with miRNA (miRNA-HDL) interacts with scavenger receptor class B type 1 (SR-B1; Canfran-Duque et al. ). miRNA-AGO-2 interacts with neuropilin-1 (NRP1; Prud’homme et al. ). EE Early endosome, MVB multivesicular body, NPM1 nucleophosmin 1, OMVs outer membrane vesicles, dsRNA double-stranded RNA
